Organism: Salmonella typhi

Member: Phosphatidylglycerol--prolipoprotein diacylglyceryl transferase, gene lgt (STY3143), UniProt P60958, EC 2.5.1.145
  L-cysteinyl-[prolipoprotein] + a 1,2-diacyl-sn-glycero-3-phospho-(1'-sn-glycerol) = an S-1,2-diacyl-sn-glyceryl-L-cysteinyl-[prolipoprotein] + sn-glycerol 1-phosphate + H(+) [RHEA:56712]
  Location: Cell inner membrane; Multi-pass membrane protein
  Evidence for the pathway: by sequence model

Pathway: lipoprotein biosynthesis (diacylglyceryl transfer) (protein modification) in Salmonella typhi.
